Regulon: PaaR regulon
Species: Renibacterium salmoninarum ATCC 33209
Database: RegPrecise 3
Biological process: Phenylacetic acid degradation
Effector: Phenylacetyl-CoA
Regulator family: TetR
Regulator locus tag: RSal33209_2673
Regulog: PaaR - Micrococcineae
Regulator type: Transcription factor
Regulation mode: repressor
Size: 12 genes in 3 operons
Method: comparative genomics reconstruction; positions are relative to the first gene's start codon

Regulated operons:
- paaA-paaB-paaC-paaD-paaE-paaG. Sites: ATATACTGAACGAACGGTCAGT at -66 (score 4.9); ACTGAACGAACGGTCAGTAATT at -62 (score 5.4). Genes: paaA (RSal33209_2662): Phenylacetate-CoA oxygenase, PaaA subunit; paaB (RSal33209_2661): Phenylacetate-CoA oxygenase, PaaB subunit; paaC (RSal33209_2660): Phenylacetate-CoA oxygenase, PaaC subunit; paaD (RSal33209_2659): Phenylacetate-CoA oxygenase, PaaD subunit; paaE (RSal33209_2658): Probable phenylacetic acid degradation NADH oxidoreductase paaE (EC 1.-.-.-); paaG (RSal33209_2657): Enoyl-CoA hydratase (EC 4.2.1.17).
- paaJ-paaF-paaH. Site: ATTGAACGATTGGTCAGTAAAT at -46 (score 4.7). Genes: paaJ (RSal33209_2690): Beta-ketoadipyl CoA thiolase (EC 2.3.1.-); paaF (RSal33209_2689): Enoyl-CoA hydratase (EC 4.2.1.17); paaH (RSal33209_2688): 3-hydroxybutyryl-CoA dehydrogenase (EC 1.1.1.157).
- RSal33209_2682-paaZ-paaZ. Site: AATTACTGACCACTCGTTCAGT at -91 (score 4.8). Genes: RSal33209_2682: 2-hydroxyphenylacetyl-CoA ring opening enzyme; paaZ (RSal33209_2681): Aldehyde dehydrogenase (EC 1.2.1.3), PaaZ; paaZ (RSal33209_2680): Aldehyde dehydrogenase (EC 1.2.1.3), PaaZ.
